Organism: Homo sapiens

Regulation collected from pathway and interaction resources:
- RSPO3 (R-spondin-3) activates [this gene product] [CellPhoneDB, CellTalkDB, Fantom5, Guide2Pharma, ICELLNET, Ramilowski2015, connectomeDB2020, iTALK, scConnect; PMID 21727895, 21693646, 29405118, 29769720, 22]
- RSPO1 (R-spondin-1) activates [this gene product] [CellPhoneDB, CellTalkDB, Fantom5, Guide2Pharma, ICELLNET, Ramilowski2015, connectomeDB2020, iTALK, scConnect; PMID 21727895, 21693646, 24349440, 22]
- RSPO2 (R-spondin-2) activates [this gene product] [CellPhoneDB, CellTalkDB, Fantom5, Guide2Pharma, ICELLNET, Ramilowski2015, connectomeDB2020, iTALK, scConnect; PMID 21727895, 21693646, 29769720, 22]
- RSPO4 (R-spondin-4) activates [this gene product] [CellPhoneDB, CellTalkDB, Fantom5, Guide2Pharma, ICELLNET, Ramilowski2015, connectomeDB2020, iTALK, scConnect; PMID 21727895, 21693646, 22]
- ATM (Serine-protein kinase ATM) acts on [this gene product] [SPIKE; PMID 17525332]
- AR (Androgen receptor) regulates transcription of [this gene product] [HTRIdb; PMID 20610535]

Intercellular roles and location: cell surface, extracellular, intracellular, plasma membrane, plasma membrane transmembrane, receptor, transmembrane

Target: LGR6
Identifier: Q9HBX8
Protein name: Leucine-rich repeat-containing G protein-coupled receptor 6